Biosynthetic pathway from fluoride ion to fluoroacetate 1 and 4-fluorothreonine 2 in S
Synthesis of phosphonate and phostone analogues of ribose-1-phosphates. Pitak Nasomjai, et al. Beilstein J Org Chem. 2009;5:37. PMC2748706, S1

Biosynthetic pathway from fluoride ion to fluoroacetate 1 and 4-fluorothreonine 2 in S. cattleya [].

Possible Homo sapiens genes, matched automatically to the figure's text: PNP
